Pathway figure: Proposed model for apoptosis suppression via R-Ras pathway by RasGRP2
Paper: The inhibition of Bax activation-induced apoptosis by RasGRP2 via R-Ras-PI3K-Akt signaling pathway in the endothelial cells. Jun-ichi Takino, et al. Sci Rep. 2019;9:16717. PMC6854084, F6
Text mining of the figure suggests these Homo sapiens genes: HK2, RASGRP2, BAX
Text mining of the figure suggests these Mus musculus genes: Hk2, Rasgrp2, Bax, Rras

Caption: Proposed model for apoptosis suppression via R-Ras pathway by RasGRP2. RasGRP2: ras guanyl nucleotide releasing protein 2, PI3K: phosphoinositide 3-kinase, JNK: c-jun N-terminal kinase, HK-2: hexokinase-2, VDAC: voltage-dependent anion channel, CTZ: clotrimazole, PARP: poly (ADP-ribose) polymerase, Q-VD-OPH: quinoline-Val-Asp-Difluorophenoxymethylketone.
